# DegU regulon

Organism: Bacillus subtilis 168
Source: DBTBS 4.1
Positions: relative to the transcription start

pleiotropic regulator involved in various post-exponential phase responses; makes a two component system with DegS kinase

Activated targets (22):
- amyE, alpha-amylase: SigA promoter, Ayusawa D, et al. (1975): DB, amylase activity; Yoneda Y & Maruo B (1975): DB, amylase activity; Steinmetz M, et al. (1976): DB, amylase activity; Lepesant JA, et al. (1976): Microbiology-1976, edited by David Schlessinger; pages 58-69: DB, amylase activity
- aprE, serine alkaline protease (Ca(2+)-dependent subtilisin E): SigA promoter, site GATATACCTAAATAGAGATAAAATCATCTCAAAAAAATGGGTCTACTAAAATATTATTCC at -83:-24, Kunst F, et al. (1974): serine protease activity; DB; Ayusawa D, et al. (1975): protease activity; DB; Yoneda Y & Maruo B (1975): serine protease activity; DB; Lepesant JA, et al. (1976): Microbiology-1976, edited by David Schlessinger; pages 58-69: DB, serine protease activity; Ferrari E, et al. (1986): DB RG; Tanaka T & Kawata M (1988): serine protease activity; DB; Henner DJ, et al. (1988): Genetics and biotechnology of Bacilli, vol.2 pp.3-9: DP RG; Mukai K, et al. (1992): DP DB OV RG; Ogura M, et al. (2003): RG DB GS; Shimane K & Ogura M (2004): SDM DB RG; Kobayashi K, et al. (2010): AR HB DB GS
Operon licT-bglS
  - bglS, endo-beta-1,3-1,4 glucanase: SigA promoter, Aymerich S et al. (1986): DB, glucanase activity
- comK, competence transcription factor (CTF): SigA promoter, site TTATTACTAGTCATTTAGTACCATTAAATATCATT at -102:-73, Hahn J, et al. (1994): DB; Van Sinderen D & Venema G (1994): RG DB; Western blot; Ogura M, et al. (1996): DB RG; Hamoen LW, et al. (2000): GS FT; Shimane K & Ogura M (2004): SDM RG
- degQ, pleiotropic regulator: SigA promoter, Msadek T, et al. (1990): DB RG; Msadek T, et al. (1991): DP DB RG
- ispA: SigA promoter, Ruppen ME, et al. (1988): DB RG, protease activity
- nprE, extracellular neutral metalloprotease: SigA promoter, Kunst F, et al. (1974): neutral protease activity; DB; Ayusawa D, et al. (1975): protease activity; DB; Yoneda Y & Maruo B (1975): neutral protease activity; DB; Lepesant JA, et al. (1976): Microbiology-1976, edited by David Schlessinger; pages 58-69: DB, metal protease activity; Tanaka T & Kawata M (1988): neutral protease activity; DB
Operon sacB-yveBA
  - sacB, levansucrase; levanase (moonlighting): SigA promoter, site GATAGATTTTTTAGTTCTTTAGGCCC at -110:-85, Kunst F, et al. (1974): levansucrase activity; DB; Steinmetz M, et al. (1976): DB, levansucrase activity; Lepesant JA, et al. (1976): Microbiology-1976, edited by David Schlessinger; pages 58-69: DB, levansucrase activity; Chambert R & Petit-Glatron MF (1984): levansucrase activity; SDS-PAGE DB; Aymerich S et al. (1986): RG DB dot-blot; Shimotsu H & Henner DJ (1986): S1 RG DB; Klier A et al. (1987): levansucrase activity, DB DP; Henner DJ, et al. (1988): Genetics and biotechnology of Bacilli, vol.2 pp.3-9: DP RG; Tsukahara K, et al. (2008): FT HB SDM
  - yveB
  - yveA
Operon sacXY
  - sacX, negative regulator of SacY: SigA promoter, site GTCTTAAAGGTTTTTTTCATTCTAAGAACACCACACACAACCTTTTTCCCATCCATT at -112:-56, Crutz AM & Steinmetz M (1992): DB RG DP
  - sacY, transcriptional antiterminator
- sipS, type I signal peptidase: site GATGTAATGAAAAGGAGATCG at -648:-628, Bolhuis A, et al. (1996): DB OV RG NB; Tjalsma H, et al. (1998): OV RG; sipT sipT None Positive 1511245..1511266 None TTTTTTATGATAAAGTAAAAGA Tjalsma H, et al. (1998): OV RG NB
Operon ywsC-ywtABC
  - ywsC: site ACATAATGCCGATTGAGAATTCATA at -47:-23, Ohsawa T, et al. (2009): GS FT
Operon degSU
  - degU, two-component response regulator: sigA promoter, site TCTTTGACTATGATTTGTAAAATAGAGCCAAAAGGCATATTGACCGAATGCTAGAGTATATAGAACAATAATACAAGGAGG at -72:+7, Yasumura A, et al. (2008): RG NB DP DB OV; Ogura M, (2010): FT GS SDM; Kobayashi K, et al. (2010): AR HB DB GS; sigA promoter, site GGGACATTTATTATGATTAAGGTTCCGTTATC at -106:-75, Ogura M, et al (2010): FT GS SDM; Kobayashi K, et al. (2010): AR HB DB GS
- ycdA, lipoprotein involved in swarming behaviour: SigA promoter, site CCAACTAATCAAAAAGTAATAGTCTAAAATACACAGTTTTCTGAGTTTACCAGTTTTACCAGAACATTTTTCACCAAAAATAGGATGATGA at -130:-40, Kobayashi K, et al. (2010): AR HB DB GS; Ogura M, et al. (2012): GS FT DP
Operon yukEDCB-yueB
  - yukE, small WGX100 secreted protein (ESX-dependent secretion): SigA promoter, Kobayashi K, et al. (2010): AR HB DB GS
  - yukD, ESX secretion system YukD protein
  - yukC, ESX secretion system YukC protein
  - yukB
  - yueB, ESX secretion system; calcium-dependent phage SPP1 attachment site
- bpr, bacillopeptidase F: SigA promoter, site TTATAAAGTCTTTTTCCCTATTGCTTCCTTCGCTTAGTAACAAAACAGATAATTAGACCCATTTATTTTTGTGACATTTTTATCATTTTCATATAT at -155:-60, Tsukahara K, et al (2008): FT RG SDM

Repressed targets (3):
Operon wapA-yxxG
  - wapA, cell wall-associated tRNA nuclease precursor; intercellular growth inhibitor: SigA promoter, site AAAAATATTGTAATGATATTTCAG at -42:-19, Dartois V, et al. (1998): DB RG DP PE SDM; SigA promoter, site ATATTACTTTTATTACA at +5:+21, Dartois V, et al. (1998): DB RG DP PE SDM
Operon yxjJI
  - yxjJ, hypothetical protein: Dartois V, et al. (1998): Unpublished data
  - yxjI, hypothetical protein

Targets with both effects (1):
Operon fla-che
  - flgB, flagellar component of cell-proximal portion of basal-body rod: SigA promoter, Amati G, et al. (2004): RG GS; SigA promoter, site CTAACAATCTAGGACTTTATACCTAGTTGCAAAATAGATAA at -106:-66, Tsukahara K, et al (2008): FT; Kobayashi K, et al. (2010): AR HB DB GS; fla-che flgB Positive 1691328..1691356 +115:+145 AGCGGATATTAAGCAAAAAGTCATAACTA Tsukahara K, et al (2008): FT; Kobayashi K, et al. (2010): AR HB DB GS

Regulator gene: two-component response regulator
Factor type: LuxR/UhpA family
Consensus sequence: TAAAT
